Altered Stress Response Signaling leads to Increase, Endothelial Dysfunction
Key event relationship 3318, AOP-Wiki
Upstream event: Altered Stress Response Signaling
Downstream event: Increase, Endothelial Dysfunction

Taxa (evidence): human (low), rat (moderate)
Life stages: Adult (moderate), Juvenile (low)
Sex: Male (moderate), Female (low), Hermaphrodite (low)

Part of:
- Deposition of energy leads to abnormal vascular remodeling (AOP 470)

Description:
Altered stress response signaling can disrupt cellular homeostasis and induce endothelial dysfunction, characterized by a prolonged state of endothelial activation (Deanfield et al., 2007). Signaling pathways involved in triggering endothelial dysfunction include the p53-p21 pathway, the Akt/phosphtidylinositol-3-kinase (PI3K)/mechanistic target of rapamycin (mTOR) pathway, the RhoA-Rho-kinase pathway, and the acid sphingomyelinase (ASM)/ceramide (Cer) pathway (Venkatsulu et al., 2018; Soloviev et al., 2019; Wang et al., 2016). Activation of the signaling molecule p53 by phosphorylation enhances its stability, leading to cell cycle arrest and premature senescence in endothelial cells and can alternatively lead to a caspase cascade resulting in cellular apoptosis. Activation of the sphingomyelinase ceramide pathway can also contribute to endothelial apoptosis through production of ceramide that activates mitogen-activated protein kinase (MAPK) and extracellular-signal-regulated kinase (ERK). Signaling molecules MAPK and ERK can also be activated as a direct response to a stressor and prompt a cascade of events resulting in endothelial cell apoptosis. Impairment of the Akt/PI3K/mTOR pathway can lead to apoptosis by preventing cell survival signaling and can also lead to downregulation of Rho cytoskeletal proteins for senescence of endothelial cells (Venkatesulu et al., 2018; Soloviev et al., 2019; Nagane et al., 2021; Ramadan et al., 2021; Hughson et al., 2018).

Weight of evidence:
Overall weight of evidence: Moderate

Biological plausibility:
The biological plausibility of the connection between altered stress response signaling leading to an increase in endothelial dysfunction is well-supported by literature and the mechanisms are generally understood. Multiple signaling pathways influence endothelial function.
Modulation of the Akt/PI3K/mTOR pathway downregulates downstream Rho cytoskeletal proteins, which leads to partial-to-full senescence of endothelial cells, resulting in increased vascular permeability and endothelial dysfunction (Venkatsulu et al., 2018). Modulation of the Akt/PI3K/mTOR pathway also acts upstream of the p53-p21 pathway to mediate endothelial cell senescence (Wang et al., 2016). Unlike in other cell types, in endothelial cells the p53-p21 pathway is more important than the p16-Rb pathway for induction of cell senescence (Wang et al., 2016). Senescent endothelial cells show changes in cell morphology, cell-cycle arrest, and increased senescence-associated β-galactosidase (SA-β-gal) staining. These changes lead to endothelial dysfunction, which results in dysregulation of vasodilation (Wang et al., 2016; Hughson et al., 2018; Ramadan et al., 2021). Phosphorylation of p53 is another important moderator of apoptosis in endothelial cells, as well as the ASM/Cer pathway, where the production of ceramide mediates endothelial apoptosis through sphingomyelinase, activating MAPK and ERK, which prompt a cascade of events culminating in endothelial cell apoptosis, another cellular marker for endothelial dysfunction (Venkatsulu et al., 2018; Soloviev et al., 2019).

Empirical evidence:
The empirical evidence supporting this KER was gathered from research utilizing both in vivo and in vitro models. Many in vitro studies have examined the relationship using endothelial cell cultures. Endothelial dysfunction due to altered signaling can be measured by premature endothelial cell senescence, apoptosis and impaired contractile response (Korpela & Liu, 2014). Levels of signaling molecules in pathways such as the Akt/PI3K/mTOR, RhoA-Rho-kinase, and ASM/Cer pathways, and the effect they have on endothelial dysfunction as characterized by endothelial cellular senescence, apoptosis and contractile response, was examined in these studies (Chang et al., 2017; Cheng et al., 2017; Su et al., 2020; Summers et al., 2008; Yentrapalli et al., 2013a; Yentrapalli et al., 2013b).
Dose Concordance
Studies have used in vitro models with acute and chronic doses of radiation administered from 0.23 to 10 Gy to show that the dose at which significant alterations in stress response signaling occurs is concordant with doses at which endothelial dysfunction occurs. Alterations in various signaling pathways, including decreases in the Akt/PI3K/mTOR pathway and increases in the p53-p21 pathway, both occurred at 2.4 and 4 Gy; endothelial cell senescence was found only at 4 Gy (Yentrapalli et al., 2013a). Another study using 4.1 mGy/h chronic gamma irradiation found significant changes in the p53-p21 and ERK signaling pathways after both 2.1 and 4.1 Gy (Yentrapalli et al., 2013b). These changes were associated with an increase in endothelial dysfunction at both doses as well, with only a slight increase in cell senescence after 2.1 Gy (Yentrapalli et al., 2013b). Endothelial cells exposed to a single dose of 10 Gy of X-rays showed an increase in Akt and p-Akt that was correlated with an increase in endothelial dysfunction indicated by a 5-fold increase in apoptosis (Chang et al., 2017).
Various studies also showed that altered signaling and endothelial dysfunction can occur at the same stressor severity during hindlimb unloading (HU). Rats exposed to microgravity for 20 days showed both decreased RhoA signaling molecule and impaired vasodilation (Summers et al., 2008). Two studies observing the effects of microgravity for 4 weeks in rats found that a decrease in the ASM/Cer pathway resulted in better endothelial function, while an increase in the pathway resulted in endothelial dysfunction (Cheng et al., 2017; Su et al., 2020).
Time Concordance
There is limited evidence to suggest a time concordance between altered stress response signaling and endothelial dysfunction. In a study using gamma irradiation in vitro, the p53-p21 and ERK signaling pathways were altered after 3 weeks of chronic gamma irradiation, while cell senescence was increased only slightly after 3 weeks, and increased more after 6 weeks (Yentrapalli et al., 2013b). In a similar study, alterations in various signaling pathways including decreases in the Akt/PI3K/mTOR pathway were found as early as 1 week during chronic gamma irradiation (Yentrapalli et al., 2013a). The earliest significant increase in cellular senescence occurred after 10 weeks (Yentrapalli et al., 2013a).
Incidence Concordance
There is limited support in current literature for an incidence concordance relationship between altered signaling and endothelial dysfunction. One out of the 6 primary research studies used to support this KER demonstrated an average change to endpoints of altered signaling that was greater or equal to that of endothelial dysfunction (Cheng et al., 2017; Yentrapalli et al., 2013b). After 6 weeks of gamma irradiation of HUVECs, altered signaling marker, p21, was increased by 3.5-fold, compared to the 3-fold increase in SA-β-gal staining, a marker for endothelial cell senescence (Yentrapalli et al., 2013b).
Essentiality
Changes in endothelial signaling pathways can trigger endothelial dysfunction. Therefore, in the absence of altered signaling endothelial dysfunction is not expected. Through the use of signaling molecule inhibitors such as Y27632 and dpm, altered signaling can be suppressed which results in reduced endothelial dysfunction (Venkatsulu et al., 2018; Soloviev et al., 2019; Wang et al., 2016). A study observing the effects of Y27632, a Rho kinase inhibitor, found that when rat abdominal aortas were incubated with Y27632 the contractile response, which was hindered by HU, was returned to control levels (Summers et al., 2008). The NFkB inhibitor, PS1145, reduced senescence-like cells almost by 2-fold after 8 Gy of irradiation (Dong et al., 2015). Similar results have been shown by other groups that have looked at endothelial cells incubated in mesenchymal stem cell conditioned media (MSC-CM), which is thought to exhibit therapeutic potential for microvascular injury through angiogenic cytokines. MSC-CM prevented an increase in cleaved capsase-3 and increased both Akt and p-Akt, which was associated with a substantial decrease in apoptosis (Chang et al., 2017). It has also been found that enhancing the ASM/Cer pathway with C6-ceramide increases downstream caspase-3 and endothelial dysfunction, measured by apoptosis, while ASM inhibitors dpm and DOX partially decreased both caspase-3 and apoptosis (Su et al., 2020; Cheng et al., 2017).

Uncertainties and inconsistencies:
-
Much of the evidence for this relationship comes from in vitro studies; further work is needed to determine the certainty of the relationship at the tissue level.

Known modulating factors:
Modulating factor | Details | Effects on the KER | References
Drug | Ceramide-6 (Cer-6) | Increases downstream caspase-3 and apoptosis | (Cheng et al., 2017; Su et al., 2020)
Media | Mesenchymal stem cell conditioned media | Prevented an increase in cleaved capsase-3, increased both Akt and p-Akt, and decreased apoptosis | (Chang et al., 2017)
Drug | Y27632 (Rho kinase inhibitor) | Recovered contractile response that was attenuated by HU | (Summers et al., 2008)
Drug | Desipramine (dpm) (ASM inhibitor) | Partially decreased caspase-3 and apoptosis | (Cheng et al., 2017; Su et al., 2020)
Drug | Dopexin hydrochloride (DOX) (ASM inhibitor) | Partially decreased caspase-3 and apoptosis | (Cheng et al., 2017; Su et al., 2020)

Quantitative understanding:
The following are a few examples of quantitative understanding of the relationship. All data that is represented is statistically significant unless otherwise indicated.

Response-response relationship:
Dose/incidence concordance
Reference | Experiment Description | Result
Yentrapalli et al., 2013a | In vitro. Human umbilical vein endothelial cells (HUVEC) were irradiated with 137Cs gamma radiation at 1.4 mGy/h or 2.4 mGy/h dose rates over a period of 12 weeks. Signaling molecules were used as measures of altered signaling. Cell senescence was used as a measure of endothelial dysfunction. | 1.4 mGy/h dose rate: This dose rate led to alterations in the Akt/PI3K/mTOR pathway including a 3-fold increase in p21, a 0.7-fold decrease in p-Akt and PI3K, and a 0.8-fold decrease in mTOR. However, this dose rate did not induce endothelial dysfunction (no significant changes in SA-β-gal staining). 2.4 mGy/h dose rate: This dose rate led to alterations in the Akt/PI3K/mTOR pathway including a 3-fold increase in p21, a 1.5-fold increase in Akt, a 0.7-fold decrease in p-Akt and PI3K, a 0.8-fold decrease in mTOR and a 0.5-fold decrease in p-ERK. This dose rate induced endothelial dysfunction as indicated by a 2-fold increase in SA-β-gal staining, a marker for endothelial cell senescence.
Yentrapalli et al., 2013b | In vitro. Human umbilical vein endothelial cells (HUVEC) were irradiated with 137Cs gamma radiation at a 4.1 mGy/h dose rate over the course of 6 weeks. Signaling molecules were used as measures of altered signaling. Cell senescence was used as a measure of endothelial dysfunction. | Chronic irradiation led to a 2.5-fold increase in p-p53, a key signaling molecule in initiating endothelial cell senescence, after week 6 (4.13 Gy). There was no significant change in total p53 or p-ERK2 at any time point, while total ERK2 showed a 0.5-fold decrease after 3 weeks (2.07 Gy). p21, which acts downstream of p53, increased 3.5-fold by week 6 (4.13 Gy). Alterations in the above signaling molecules correlated with an increase in endothelial dysfunction as indicated by a 1.5-fold increase in SA-β-gal staining, a marker for endothelial cell senescence, after 3 weeks and 3-fold after 6 weeks (4.13 Gy).
Chang et al., 2017 | In vitro. Human umbilical vein endothelial cells (HUVEC) were irradiated with 10 Gy of X-rays. Signaling molecules were used as measures of altered signaling. Apoptosis was used as a measure of endothelial dysfunction. | A 2-fold increase in cleaved caspase-3, part of the apoptosis diated endothelial cells was corr signaling cascade, in the irraelated with an increase in endothelial dysfunction indicated by a 4-fold increase in the percentage of apoptotic cells.
Summers et al., 2008 | In vivo. Adult male Wistar rats underwent 20-day HU after which abdominal aortas were harvested. Signaling molecules were used as measures of altered signaling. Contractile response was used as a measure of endothelial dysfunction. | Following HU, signaling molecule RhoA decreased by 0.5-fold and endothelial dysfunction was induced in the form of reduced contractile response to phenylephrine by 0.5-fold.
Su et al., 2020 | In vivo. Sprague-Dawley male rats underwent 4 weeks of hindlimb unloading (HU), following which cerebral and mesenteric arteries were harvested. Signaling molecules were used as measures of altered signaling. Apoptosis was used as a measure of endothelial dysfunction. | Simulated microgravity revealed a decrease in signaling molecules ASM and Cer in cerebral arteries but an increase in mesenteric arteries of rats. Caspase-3, a signaling molecule in the apoptosis cascade, decreased 0.5-fold in cerebral arteries and increased 2-fold in mesenteric arteries. This was associated with an increase in endothelial function in cerebral arteries by decreasing apoptosis 0.3-fold and an increase in endothelial dysfunction in mesenteric arteries by increasing apoptosis 2-fold.
Cheng et al., 2017 | In vivo. Sprague-Dawley male rats underwent 4 weeks of hindlimb unloading following which carotid arteries were harvested. Signaling molecules were used as measures of altered signaling. Apoptosis was used as a measure of endothelial dysfunction. | 2 weeks of simulated microgravity resulted in a 0.6-fold decrease in signaling molecules ASM and caspase-3, which led to a decrease of endothelial dysfunction indicated by 0.5-fold reduced apoptosis in the carotid arteries of rats.

Time scale:
Time concordance
Reference | Experiment Description | Result
Yentrapalli et al., 2013a | In vitro. Human umbilical vein endothelial cells (HUVEC) were irradiated with 137Cs gamma radiation at 1.4 mGy/h or 2.4 mGy/h dose rates over a period of 10 weeks. Signaling molecules were used as measures of altered signaling. Cell senescence was used as a measure of endothelial dysfunction. | 1.4 mGy/h dose rate: This dose rate led to alterations in the Akt/PI3K/mTOR pathway including a 3-fold increase in p21 after 10 weeks, a 0.7-fold decrease in p-Akt and PI3K after 6 and 10 weeks, and a 0.8-fold decrease in mTOR after 10 weeks. However, this dose rate did not induce endothelial dysfunction (no significant changes in SA-β-gal staining at any timepoint). 2.4 mGy/h dose rate: This dose rate caused alterations in the Akt/PI3K/mTOR pathway including a 3-fold increase in p21 after 10 weeks, a 1.5-fold increase in Akt after 1 week, a 0.7-fold decrease in p-Akt and PI3K after 6 and 10 weeks, a 0.8-fold decrease in mTOR and a 0.5-fold decrease in p-ERK after 10 weeks. This dose rate induced endothelial dysfunction indicated by a 2-fold increase in SA-β-gal staining, after 12 weeks.
Yentrapalli et al., 2013b | In vitro. Human umbilical vein endothelial cells (HUVEC) were irradiated with 137Cs gamma radiation at a 4.1 mGy/h dose rate over the course of 6 weeks. Signaling molecules were used as measures of altered signaling. Cell senescence was used as a measure of endothelial dysfunction. | Chronic irradiation led to a 2.5-fold increase in p-p53, a key signaling molecule in initiating endothelial cell senescence, after week 6 (4.13 Gy). There was no significant change in total p53 or p-ERK2 at any time point, while total ERK2 showed a 0.5-fold decrease after 3 weeks (2.07 Gy). p21, which acts downstream of p53, increased 3.5-fold by week 6 (4.13 Gy). Alterations in the above signaling molecules correlated with an increase in endothelial dysfunction as indicated by a 1.5-fold increase in SA-β-gal staining after 3 weeks and 3-fold after 6 weeks (4.13 Gy).

Feedback loops:
Not identified.

Taxonomic applicability:
Evidence for this KER is supported through in vivo rat and in vitro human studies. The in vivo studies were conducted in male animals, although the relationship is still plausible in females. The in vivo studies were undertaken in adolescent and adult rats.

References:
Chang, P. Y. et al. (2017), “MSC-derived cytokines repair radiation-induced intra-villi microvascular injury”, Oncotarget, Vol. 8/50, Impact Journals, Orchard Park, https://doi.org/10.18632/oncotarget.21236.
Cheng, Y. P. et al. (2017), “Acid sphingomyelinase/ceramide regulates carotid intima-media thickness in simulated weightless rats”, Pflugers Archiv European Journal of Physiology, Vol. 469, Springer, New York, https://doi.org/10.1007/s00424-017-1969-z.
Deanfield, J.E., J. P. Halcox and T. J. Rabelink (2007), “Endothelial function and dysfunction: Testing and clinical relevance”, Circulation, Vol. 115/10, Lippincott Williams & Wilkins, Philadelphia, https://doi.org/10.1161/CIRCULATIONAHA.106.652859
Dong, X. et al. (2015), “NEMO modulates radiation-induced endothelial senescence of human umbilical veins through NF-κB signal pathway”, Radiation research, Vol. 183/1, BioOne, Washington, https://doi.org/10.1667/RR13682.1
Hughson, R.L., A. Helm and M. Durante (2018), “Heart in space: Effect of the extraterrestrial environment on the cardiovascular system”, Nature Reviews Cardiology, Vol. 15/3, Nature Portfolio, London, https://doi.org/10.1038/nrcardio.2017.157.
Korpela, E., and S. K. Liu (2014), “Endothelial perturbations and therapeutic strategies in normal tissue radiation damage”, Radiation oncology, Vol. 9, BioMed Central, London, https://doi.org/10.1186/s13014-014-0266-7.
Nagane, M. et al. (2021), “DNA damage response in vascular endothelial senescence: Implication for radiation-induced cardiovascular diseases”, Journal of Radiation Research, Vol. 62/4, Oxford University Press, Oxford, https://doi.org/10.1093/JRR/RRAB032.
Ramadan, R. et al. (2021), “The role of connexin proteins and their channels in radiation-induced atherosclerosis”, Cellular and molecular life sciences: CMLS, Vol. 78/7, Springer, New York, https://doi.org/10.1007/s00018-020-03716-3.
Soloviev, A. I. and I.V. Kizub (2019), “Mechanisms of vascular dysfunction evoked by ionizing radiation and possible targets for its pharmacological correction”, Biochemical pharmacology, Vol. 159, Elsevier, Amsterdam, https://doi.org/10.1016/j.bcp.2018.11.019.
Su, Y. T. et al. (2020), “Acid sphingomyelinase/ceramide mediates structural remodeling of cerebral artery and small mesenteric artery in simulated weightless rats”, Life sciences, Vol. 243, Elsevier, Amsterdam, https://doi.org/10.1016/j.lfs.2019.117253.
Summers, S. M., S. V. Nguyen, and R. E. Purdy (2008), “Hindlimb unweighting induces changes in the RhoA-Rho-kinase pathway of the rat abdominal aorta”, Vascular pharmacology, Vol. 48/4-6, Elsevier, Amsterdam, https://doi.org/10.1016/j.vph.2008.03.006.
Venkatesulu, B. P. et al. (2018), “Radiation-Induced Endothelial Vascular Injury: A Review of Possible Mechanisms”, JACC: Basic to translational science, Vol. 3/4, Elsevier, Amsterdam, https://doi.org/10.1016/j.jacbts.2018.01.014.
Wang, Y., M. Boerma and D. Zhou (2016), “Ionizing Radiation-Induced Endothelial Cell Senescence and Cardiovascular Diseases”, Radiation research, Vol. 186/2, Radiation Research Society, Bozeman, https://doi.org/10.1667/RR14445.1.  
Yentrapalli, R. et al. (2013a), “The PI3K/Akt/mTOR pathway is implicated in the premature senescence of primary human endothelial cells exposed to chronic radiation”, PloS one, Vol. 8/8, PLOS, San Francisco, https://doi.org/10.1371/journal.pone.0070024.
Yentrapalli, R. et al. (2013b), “Quantitative proteomic analysis reveals induction of premature senescence in human umbilical vein endothelial cells exposed to chronic low-dose rate gamma radiation”, Proteomics, Vol. 13/7, John Wiley & Sons, Ltd., Hoboken, https://doi.org/10.1002/pmic.201200463.